Mapk13 (mitogen activated protein kinase 13)
Rattus norvegicus, PhosphoSitePlus kinase-substrate dataset

Notation: residue and position, then seven residues on each side, with modifiable residues in lower case

Substrates (3):
- Dlg4 (discs large MAGUK scaffold protein 4): T287 TDyPtAMtPTsPRRY in PDZ_assoc (in vitro, human kinase)
- Dlg1 (discs large MAGUK scaffold protein 1): S122 VLPSERIsPQVPNEV in MAGUK_N_PEST (in vitro, mouse kinase); T209 VNTDSLEtPTYVNGT in MAGUK_N_PEST (in vitro, mouse kinase); S442 YLGQTPAsPARYsPI in PDZ_assoc (in vitro, mouse kinase); S447 PAsPARYsPISKAVL in PDZ_assoc (in vitro, mouse kinase); S158 FVSHSHIsPIKPTEA in MAGUK_N_PEST (in vitro, mouse kinase); S431 QSVDNHVsPSSYLGQ in PDZ_assoc (in vitro, mouse kinase); T209 VNTDSLEtPTYVNGT in MAGUK_N_PEST (in vivo, human kinase); S442 YLGQTPAsPARYsPI in PDZ_assoc (in vivo, human kinase); S158 FVSHSHIsPIKPTEA in MAGUK_N_PEST (in vivo, human kinase)
- Stmn1 (stathmin 1): S25 QAFELILsPRSKESV in Stathmin (in vitro, human kinase)
